Candidate Homo sapiens genes, from OCR of the figure and alias matching: FLOT2, FLNC, PTPN1, CAV1, PFN1, ARF4, TLN1, CDH2, CTNNB1
Candidate Mus musculus genes, from OCR of the figure and alias matching: Flot2, Flnc, Ptpn1, Cav1, Pfn1, Arf4, Tln1, Cdh2, Ctnnb1

Caption: Irradiated ECs differentially expressed proteins after X-ray exposure involved in caveolar-mediated endocytosis and cell-cell adhesion. Arborescence diagram indicates caveolar-mediated endocytosis signaling and cell-cell adhesion pathways with the identified upregulated genes indicated in green and downregulated genes in red. Pathway diagram was adapted from Wikipathways and modified with Pathvisio. Changes are shown compared to gene expression in sham irradiated cells (N = 3, n = 12).
Paper: Differential Impact of Single-Dose Fe Ion and X-Ray Irradiation on Endothelial Cell Transcriptomic and Proteomic Responses. Bjorn Baselet, et al. Front Pharmacol. 2017;8:570. PMC5622284, F6
Pathway figure: Irradiated ECs differentially expressed proteins after X-ray exposure involved in caveolar-mediated endocytosis and cell-cell adhesion
